RPL23A (ribosomal protein L23a)
Signalling relations curated in SPIKE. Organism: Homo sapiens.

Member of: Ribosomal proteins (family); 60S ribosomal complex (complex)
Interacts with: TRAF6 (Y2H) [PMID 17145710]; BCAR3 (Y2H) [PMID 17145710]; PACSIN3 (Y2H) [PMID 17145710, 17353931]; CNBP (Y2H) [PMID 17145710, 17353931]; PSTPIP1 (Y2H) [PMID 17145710, 17353931]; PINX1 (IP) [PMID 17353931]; LYAR (IP) [PMID 17353931]; IKBKE (Y2H) [PMID 17145710]; RTCA (Y2H) [PMID 17145710, 17353931]; DDX56 (IP) [PMID 17353931]; SMYD2 (Y2H) [PMID 17145710]; PAK2 (Y2H) [PMID 17145710]; MCC (Y2H) [PMID 17145710]; VHL (Y2H) [PMID 17145710]; MAGEB2 (Y2H) [PMID 17145710, 17353931]; GRB2 (Y2H) [PMID 17145710]; HLA-B (Y2H) [PMID 17145710]